Organism: Ajellomyces dermatitidis (strain ER-3 / ATCC MYA-2586) (Blastomyces dermatitidis)

Sub-pathway: chorismate from D-erythrose 4-phosphate and phosphoenolpyruvate
Step 2 of 7: Pentafunctional AROM polypeptide, gene BDCG_01028, UniProt C5G8R4, EC 4.2.3.4, 2.5.1.19, 2.7.1.71, 4.2.1.10, 1.1.1.25
  7-phospho-2-dehydro-3-deoxy-D-arabino-heptonate = 3-dehydroquinate + phosphate [RHEA:21968]
  3-dehydroquinate = 3-dehydroshikimate + H2O [RHEA:21096]
  shikimate + NADP(+) = 3-dehydroshikimate + NADPH + H(+) [RHEA:17737]
  shikimate + ATP = 3-phosphoshikimate + ADP + H(+) [RHEA:13121]
  3-phosphoshikimate + phosphoenolpyruvate = 5-O-(1-carboxyvinyl)-3-phosphoshikimate + phosphate [RHEA:21256]
  Cofactors: Zn(2+)
  Location: Cytoplasm
  Evidence for the pathway: by sequence model
Step 3 of 7: Pentafunctional AROM polypeptide, gene BDCG_01028, UniProt C5G8R4, EC 4.2.3.4, 2.5.1.19, 2.7.1.71, 4.2.1.10, 1.1.1.25
  7-phospho-2-dehydro-3-deoxy-D-arabino-heptonate = 3-dehydroquinate + phosphate [RHEA:21968]
  3-dehydroquinate = 3-dehydroshikimate + H2O [RHEA:21096]
  shikimate + NADP(+) = 3-dehydroshikimate + NADPH + H(+) [RHEA:17737]
  shikimate + ATP = 3-phosphoshikimate + ADP + H(+) [RHEA:13121]
  3-phosphoshikimate + phosphoenolpyruvate = 5-O-(1-carboxyvinyl)-3-phosphoshikimate + phosphate [RHEA:21256]
  Cofactors: Zn(2+)
  Location: Cytoplasm
  Function: The AROM polypeptide catalyzes 5 consecutive enzymatic reactions in prechorismate polyaromatic amino acid biosynthesis.
  Evidence for the pathway: by sequence model
Step 4 of 7: Pentafunctional AROM polypeptide, gene BDCG_01028, UniProt C5G8R4, EC 4.2.3.4, 2.5.1.19, 2.7.1.71, 4.2.1.10, 1.1.1.25
  7-phospho-2-dehydro-3-deoxy-D-arabino-heptonate = 3-dehydroquinate + phosphate [RHEA:21968]
  3-dehydroquinate = 3-dehydroshikimate + H2O [RHEA:21096]
  shikimate + NADP(+) = 3-dehydroshikimate + NADPH + H(+) [RHEA:17737]
  shikimate + ATP = 3-phosphoshikimate + ADP + H(+) [RHEA:13121]
  3-phosphoshikimate + phosphoenolpyruvate = 5-O-(1-carboxyvinyl)-3-phosphoshikimate + phosphate [RHEA:21256]
  Cofactors: Zn(2+)
  Location: Cytoplasm
  Function: The AROM polypeptide catalyzes 5 consecutive enzymatic reactions in prechorismate polyaromatic amino acid biosynthesis.
  Evidence for the pathway: by sequence model
Step 5 of 7: Pentafunctional AROM polypeptide, gene BDCG_01028, UniProt C5G8R4, EC 4.2.3.4, 2.5.1.19, 2.7.1.71, 4.2.1.10, 1.1.1.25
  7-phospho-2-dehydro-3-deoxy-D-arabino-heptonate = 3-dehydroquinate + phosphate [RHEA:21968]
  3-dehydroquinate = 3-dehydroshikimate + H2O [RHEA:21096]
  shikimate + NADP(+) = 3-dehydroshikimate + NADPH + H(+) [RHEA:17737]
  shikimate + ATP = 3-phosphoshikimate + ADP + H(+) [RHEA:13121]
  3-phosphoshikimate + phosphoenolpyruvate = 5-O-(1-carboxyvinyl)-3-phosphoshikimate + phosphate [RHEA:21256]
  Cofactors: Zn(2+)
  Location: Cytoplasm
  Function: The AROM polypeptide catalyzes 5 consecutive enzymatic reactions in prechorismate polyaromatic amino acid biosynthesis.
  Evidence for the pathway: by sequence model
Step 6 of 7: Pentafunctional AROM polypeptide, gene BDCG_01028, UniProt C5G8R4, EC 4.2.3.4, 2.5.1.19, 2.7.1.71, 4.2.1.10, 1.1.1.25
  7-phospho-2-dehydro-3-deoxy-D-arabino-heptonate = 3-dehydroquinate + phosphate [RHEA:21968]
  3-dehydroquinate = 3-dehydroshikimate + H2O [RHEA:21096]
  shikimate + NADP(+) = 3-dehydroshikimate + NADPH + H(+) [RHEA:17737]
  shikimate + ATP = 3-phosphoshikimate + ADP + H(+) [RHEA:13121]
  3-phosphoshikimate + phosphoenolpyruvate = 5-O-(1-carboxyvinyl)-3-phosphoshikimate + phosphate [RHEA:21256]
  Cofactors: Zn(2+)
  Location: Cytoplasm
  Evidence for the pathway: by sequence model

Pathway: chorismate biosynthesis (metabolic intermediate biosynthesis) in Ajellomyces dermatitidis (strain ER-3 / ATCC MYA-2586) (Blastomyces dermatitidis).
